MNXR117737: RXN-12754.c

Reaction: NADH + H2O = (6R)-NADHX
Mass and charge balanced.
Compounds:
- NADH (MNXM10; chebi:57945), C21H27N7O14P2, charge -2, SMILES NC(=O)C1=CN([C@@H]2O[C@H](COP(=O)([O-])OP(=O)([O-])OC[C@H]3O[C@@H](N4C=NC5=C4N=CN=C5N)[C@H](O)[C@@H]3O)[C@@H](O)[C@H]2O)C=CC1
- H2O (WATER; mnx:WATER), H2O, charge 0, SMILES [H]O[H]
- (6R)-NADHX (MNXM5377; chebi:64075), C21H29N7O15P2, charge -2, SMILES NC(=O)C1=CN([C@@H]2O[C@H](COP(=O)([O-])OP(=O)([O-])OC[C@H]3O[C@@H](N4C=NC5=C4N=CN=C5N)[C@H](O)[C@@H]3O)[C@@H](O)[C@H]2O)[C@H](O)CC1

The same reaction in each source database:
- MetaCyc RXN-12754: NADH + H2O => (R)-NADHX
- Rhea 57360: NADH + H2O = (6R)-NADHX
- ModelSEED rxn23157 (RXN-12754.c): H2O + NADH = (6R)-6-beta-hydroxy-1,4,5,6-tetrahydronicotinamide-adenine dinucleotide
